MNXR202074: Kdo2-lipid IVA palmitoleoyltransferase

Reaction: a fatty acyl-[ACP] (MNXM1090837) + an alpha-Kdo-(2->4)-alpha-Kdo-(2->6)-lipid IVA (MNXM1133694) = holo-[ACP] (MNXM1091285) + an acyl-alpha-Kdo-(2->4)-alpha-Kdo-(2->6)-lipid IVA (MNXM1561217)
Not balanced or not checked.
Compounds:
- a fatty acyl-[ACP] (MNXM1090837; rheaG:14125)
- an alpha-Kdo-(2->4)-alpha-Kdo-(2->6)-lipid IVA (MNXM1133694; chebi:176429), C40H56N2O37P2*4, charge -6, SMILES [*][C@@H](O)CC(=O)N[C@H]1[C@H](OC[C@H]2O[C@H](OP(=O)([O-])[O-])[C@H](NC(=O)C[C@@H]([*])O)[C@@H](OC(=O)C[C@@H]([*])O)[C@@H]2O)O[C@H](CO[C@]2(C(=O)[O-])C[C@@H](O[C@]3(C(=O)[O-])C[C@@H](O)[C@@H](O)[C@@H]([C@H](O)CO)O3)[C@@H](O)[C@@H]([C@H](O)CO)O2)[C@@H](OP(=O)([O-])[O-])[C@@H]1OC(=O)C[C@@H]([*])O
- holo-[ACP] (MNXM1091285; rheaG:9685)
- an acyl-alpha-Kdo-(2->4)-alpha-Kdo-(2->6)-lipid IVA (MNXM1561217; chebi:193149), C41H55N2O38P2*5, charge -6, SMILES [*]C(=O)O[C@H]([*])CC(=O)N[C@H]1[C@H](OC[C@H]2O[C@H](OP(=O)([O-])[O-])[C@H](NC(=O)C[C@@H]([*])O)[C@@H](OC(=O)C[C@@H]([*])O)[C@@H]2O)O[C@H](CO[C@]2(C(=O)[O-])C[C@@H](O[C@]3(C(=O)[O-])C[C@@H](O)[C@@H](O)[C@@H]([C@H](O)CO)O3)[C@@H](O)[C@@H]([C@H](O)CO)O2)[C@@H](OP(=O)([O-])[O-])[C@@H]1OC(=O)C[C@@H]([*])O
EC numbers: 2.3.1.242 (Kdo2-lipid IVA palmitoleoyltransferase)

The same reaction in each source database:
- Rhea 74287: an alpha-Kdo-(2->4)-alpha-Kdo-(2->6)-lipid IVA + a fatty acyl-[ACP] = an acyl-alpha-Kdo-(2->4)-alpha-Kdo-(2->6)-lipid IVA + holo-[ACP]
